Compound: 5-Methylchrysene
KEGG compound C19259

## Properties
* Formula: C19H14
* Exact mass: 242.1096
* Mol weight: 242.31

## Cross-references
* CAS: 3697-24-3
* PubChem: 124489931
